Pathway figure: TC2N: A Novel Vital Oncogene or Tumor Suppressor Gene In Cancers
Paper: TC2N: A Novel Vital Oncogene or Tumor Suppressor Gene In Cancers. Hanyang Li, et al. Front Immunol. 2021;12:764749. PMC8674203, F2
Automatic matches of the figure's words to Homo sapiens gene names (unchecked): TC2N, ALK, MYC, BAD, PTEN, COP1
Automatic matches of the figure's words to Mus musculus gene names (unchecked): Tc2n, Alk, Myc, Bad, Pten, Cop1

Caption: Underlying molecular mechanisms of TC2N in PI3K-AKT signaling pathway in breast cancer. TC2N, tandem C2 domain nuclear protein; ALK, anaplastic lymphoma kinase; EBP1, ErbB-3 binding protein 1; AKT, serine threonine kinase; GSK3β, glycogen synthase kinase-3β; BAD, Bcl-2-associated death promoter; PTEN, phosphatase and tensin homolog deleted on chromosome 10.
